Schematic of counterbalancing and dose-dependent regulatory forces that act on T-cell precursors through the ETP and DN2 stages
Competition and collaboration: GATA-3, PU.1, and Notch signaling in early T-cell fate determination. Ellen V. Rothenberg, et al. Semin Immunol. ;20(4):236-246. PMC2634812, F5

Schematic of counterbalancing and dose-dependent regulatory forces that act on T-cell precursors through the ETP and DN2 stages. Regulators named in red denote forces diverting cells from the T-cell pathway. Of these, only EBF and Pax5 are not normally active in the thymus during these stages. Notch signaling acts as a constraint on all of these alternatives. This dynamic equilibrium is normally resolved at the DN3 stage, in part by the downregulation of PU.1, but almost certainly through other regulatory changes as well [].

Automatic matches of the figure's words to Homo sapiens gene names (unchecked): NOTCH1, GATA3, PAX5, ID2, SPIB
